Organism: Saccharomyces cerevisiae S288C

Components:
1. RPD3 (Histone deacetylase RPD3, UniProt P32561)
2. SNT2 (E3 ubiquitin-protein ligase SNT2, UniProt P53127)
3. ECM5 (Protein ECM5, UniProt Q03214)

EC: 3.5.1.98
Evidence: physical interaction evidence used in manual assertion (ECO:0000353); intact:EBI-16583974
References: PMID 23938299

Complex: SNT2C histone deacetylase complex
Complex Portal accession: CPX-1372
Also called: Rpd3-micro complex

Histone deacetylase complex which may play a role in transcriptional regulation in response tooxidative stress.

Gene Ontology: nucleus (GO:0005634); histone deacetylase activity (GO:0004407); regulation of transcription, DNA-templated (GO:0006355); response to oxidative stress (GO:0006979); Snt2C complex (GO:0070211)